Regulon: SO4705 regulon
Species: Shewanella oneidensis MR-1
Database: RegPrecise 3
Regulator family: XRE
Regulator locus tag: SO_4705
Regulog: SO4705 - Shewanellaceae
Regulator type: Transcription factor
Regulation mode: repressor
Size: 2 genes in 2 operons
Method: comparative genomics reconstruction; positions are relative to the first gene's start codon

Regulated operons:
- SO4705. Site: TTGTAGTCTAGTGTATTTTTTACTACAA at -86 (score 7.4). Genes: SO4705 (SO_4705): transcriptional regulator, XRE family.
- SO4706. Site: TTGTAGTAAAAAATACACTAGACTACAA at -174 (score 7.4). Genes: SO4706 (SO_4706): Malate synthase-related protein.
